Reaction catalysed:
- a 1,2-diacyl-sn-glycero-3-phosphoethanolamine + H2O = phosphoethanolamine + a 1,2-diacyl-sn-glycerol + H(+)
Rhea reactions: a 1,2-diacyl-sn-glycero-3-phosphoethanolamine + H2O = phosphoethanolamine + a 1,2-diacyl-sn-glycerol + H(+) (RHEA:78951)
Cofactors recorded on its proteins: Mg(2+) (4)
Pathways recorded on its proteins:
- Sphingolipid metabolism (10)
- Phospholipid metabolism (2)

Swiss-Prot proteins (15 in 7 organisms):
- Danio rerio (Zebrafish) (Brachydanio rerio): phospho1 (Q6DBV4)
- Gallus gallus (Chicken): PHOSPHO1 (O73884), SGMS1 (Q7T3T4)
- Homo sapiens (Human): PHOSPHO1 (Q8TCT1), SAMD8 (Q96LT4), SGMS1 (Q86VZ5), SGMS2 (Q8NHU3)
- Macaca fascicularis (Crab-eating macaque) (Cynomolgus monkey): SGMS2 (Q4R763)
- Mus musculus (Mouse): Phospho1 (Q8R2H9), Samd8 (Q9DA37), Sgms1 (Q8VCQ6), Sgms2 (Q9D4B1)
- Rattus norvegicus (Rat): Sgms1 (Q7TSX5), Sgms2 (Q4JM44)
- Sus scrofa (Pig): SGMS1 (A0AAS4)

This is EC 3.1.4.62, phosphatidylethanolamine phospholipase C.
Other names: phosphatidylethanolamine-specific phospholipase C
Class: Hydrolases (EC 3.-.-.-) > Acting on ester bonds (EC 3.1.-.-) > Phosphoric diester hydrolases (EC 3.1.4.-)
Comments:
- This activity, which is similar to that of EC 3.1.4.3, has been characterized from mammalian cells.
- Multiple enzymes have been shown to catalyze this activity, including human membrane-bound sphingomyelin synthase-related protein (SMSr, gene name; SAMD8) and sphingomyelin synthase 1 (SMS1, gene name; SGMS1) (cf. EC 2.7.8.27), and the cytosolic phosphoethanolamine/phosphocholine phosphatase (gene name PHOSPHO1).
- Minor activity was also observed by sphingomyelin synthase 2 (SMS2, gene name; SGMS2).
